Candidate Homo sapiens genes, from OCR of the figure and alias matching: IL21R, JAK3, SHE, STAT3

Caption: Schematic representation of the interleukin (IL)-21 receptor signaling pathway. IL-21R/γc-driven signaling may activate three pathways, namely the JAK/STAT, PI3K/Akt and MAPK pathways. JAK, Janus-activated kinase; STAT, signal transducer and activator of transcription; PI3K, phosphatidylinositol 3-kinase; MAPK, mitogen-activated protein kinase.
Paper: The emerging role of interleukin-21 in allergic diseases (Review). FANG GONG, et al. Biomed Rep. 2013 Nov;1(6):837-839. PMC3917548, Figure 1
Pathway figure: The interleukin (IL)-21 receptor signaling pathway
